Possible Homo sapiens genes, matched automatically to the figure's text: HBD, SCRIB, TSC2, MCM6, MAL, CA1, B2M, CA3, ADIPOQ

Caption: Ingenuity Pathway Analysis software showed a significant activation of neurological disease pathway in symptomatic fetuses compared with asymptomatic, with 7 out of 13 non-collagen peptide parent proteins being associated to the network. Red: increased abundance. B2M, beta-2-microglobulin; HBD, hemoglobin delta subunit; ADIPOQ, adiponectin; SCRIB, protein scribble homolog; CACNA1G, T calcium channel alpha-1G; MCM6, DNA replication licensing factor; TSC2, tuberin.
Paper: Identification of Symptomatic Fetuses Infected with Cytomegalovirus Using Amniotic Fluid Peptide Biomarkers. Cyrille Desveaux, et al. PLoS Pathog. 2016 Jan;12(1):e1005395. PMC4726449, F5
Pathway figure: Identification of Symptomatic Fetuses Infected with Cytomegalovirus Using Amniotic Fluid Peptide Biomarkers
